Organism: Bradyrhizobium sp. (strain ORS 278)

Sub-pathway: AMP from adenine
Step 1 of 1: Adenine phosphoribosyltransferase, gene apt (BRADO1992), UniProt A4YPM4, EC 2.4.2.7
  AMP + diphosphate = 5-phospho-alpha-D-ribose 1-diphosphate + adenine [RHEA:16609]
  Location: Cytoplasm
  Function: Catalyzes a salvage reaction resulting in the formation of AMP, that is energically less costly than de novo synthesis.
  Evidence for the pathway: by sequence model

Pathway: AMP biosynthesis via salvage pathway (purine metabolism) in Bradyrhizobium sp. (strain ORS 278).
